SIN3B (Homo sapiens): relations recorded in PANTHER
These relations were computed from reaction records, so a cited paper may support only one of the underlying steps.

SIN3B is in a complex with HTT; NCOR1; NCOR2 [PMID 9139820, 11731482].